Pathway figure: Tumor Microenvironment Mediates the HIF-1A/PD-L1 Pathway to Promote Immune Escape in Colorectal Cancer
Paper: The Tumor Microenvironment Mediates the HIF-1α/PD-L1 Pathway to Promote Immune Escape in Colorectal Cancer. Jing Sun, et al. Int J Mol Sci. 2024 Apr;25(7). PMC11011450, F5

Caption: Hypoxic and inflammatory environment activated the HIF-1α/PD-L1 pathway
